Caption: Phosphate dysregulation to MetS: a sequential overview; ISP: Insulin Signalling Pathway; HSLA: Hormone-Sensitive Lipase Activity;
Paper: Metabolic syndrome: risk factors and molecular drug targets. Rishabh Chalotra, et al. EXCLI J. 2025;24(NA). PMC12521745, F5
Pathway figure: Phosphate dysregulation to MetS: a sequential overview; ISP: Insulin Signalling Pathway; HSLA: Hormone-Sensitive Lipase Activity;
